Phospholipid metabolism in Escherichia coli O6:H1 (strain CFT073 / ATCC 700928 / UPEC)

Class: Lipid metabolism

Member: Phosphate acyltransferase, gene plsX (c1359), UniProt P65736, EC 2.3.1.274
  a fatty acyl-[ACP] + phosphate = an acyl phosphate + holo-[ACP] [RHEA:42292]
  Location: Cytoplasm
  Function: Catalyzes the reversible formation of acyl-phosphate (acyl-PO(4)) from acyl-[acyl-carrier-protein] (acyl-ACP). This enzyme utilizes acyl-ACP as fatty acyl donor, but not acyl-CoA.
  Evidence for the pathway: by sequence model
Member: Glycerol-3-phosphate acyltransferase, gene plsY (c3809), UniProt P60783, EC 2.3.1.15, 2.3.1.n5
  sn-glycerol 3-phosphate + an acyl-CoA = a 1-acyl-sn-glycero-3-phosphate + CoA [RHEA:15325]
  a fatty acyl-[ACP] + sn-glycerol 3-phosphate = a 1-acyl-sn-glycero-3-phosphate + holo-[ACP] [RHEA:42300]
  Location: Cell inner membrane; Multi-pass membrane protein
  Evidence for the pathway: by sequence model
